Organism: Pseudomonas aeruginosa PAO1
Location: Unknown
General function: transport

Gene Ontology:
Process: transport

Protein: hypothetical protein (PA0695)